Reaction: a medium-chain fatty acyl-[ACP] (MNXM1090503) + diphosphate (MNXM11) + AMP (MNXM728294) = holo-[ACP] (MNXM1091285) + ATP (MNXM3) + a medium-chain fatty acid (MNXM61283)
Not balanced or not checked.

The same reaction in each source database:
- Rhea: a medium-chain fatty acid + holo-[ACP] + ATP = a medium-chain fatty acyl-[ACP] + AMP + diphosphate

Names: medium-chain-fatty-acid--[acyl-carrier-protein] ligase
EC numbers: 6.2.1.47 (medium-chain-fatty-acid--[acyl-carrier-protein] ligase)
Source identifiers: Rhea 50460
MetaNetX MNXR169508
